glutamate biosynthesis from ammonia

Organism: Saccharomyces cerevisiae S288C
Source: YeastPathways SGD 22.5

Reaction steps:
1. H+ + ammonium + 2-oxoglutarate + NADPH <=> L-glutamate + H2O + NADP+ (EC 1.4.1.4; GLUTDEHYD-RXN)
   enzyme: glutamate dehydrogenase 2 (NADP-dependent), encoded by GDH3 (YAL062W)
   enzyme: glutamate dehydrogenase 1 (NADP-dependent), encoded by GDH1 (YOR375C)

Genes (2): GDH3, GDH1

Identifier: GLUNH3-PWY
Pathway class: L-glutamate Biosynthesis
Part of: superpathway of glutamate biosynthesis
Linked pathways: 2-oxoglutarate -> TCA cycle, aerobic respiration; L-glutamate -> Amino Acid Biosynthesis -> superpathway of tetrahydrofolate biosynthesis and salvage -> L-glutamine biosynthesis I
Evidence: experimental
References: PMID 9287019, 11562373

Summary:
Yeast cells contain 3 pathways for the synthesis of glutamate. Two pathways are mediated by two isoforms of glutamate dehydrogenase, encoded by GDH1 and GDH3 [PMID 2989290][PMID 9287019]. The third pathway is driven by the combined activities of glutamine synthetase and glutamate synthase, encoded by GLN1 and GLT1, respectively [PMID 2570348][PMID 8923741]. Studies of GDH1 and GDH3 regulation indicate that the cell uses these isoforms under different growth conditions [PMID 11562373]. Expression of GDH3 is induced by ethanol and repressed by glucose, whereas GDH1 expression is high in either carbon source. Gdh1p uses alpha-ketoglutarate at a higher rate than Gdh3p. Thus, under fermentative growth conditions, Gdh1p drives glutamate biosynthesis, whereas in nonfermentable or limiting carbon sources, Gdh3p is the key isoform involved in balancing distribution of alpha-ketoglutarate to glutamate biosynthesis and energy metabolism.
